Caption: KEGG pathway analysis illustrating the molecular response of P. ostii ‘Fengdan’ to BR treatment. (A–C) depict the sbi00500 pathway of BR1_vs._CK1, BR2_vs._CK2, and BR3_vs._CK3, respectively (Red: p < 0.01; orange: p ≈ 0.01–0.05; blue: p > 0.05; grey: not enriched)
Paper: Transcriptome Analysis of Paeonia ostii ‘Fengdan’ Seeds Uncovers Starch and Sucrose Metabolism Conferring High Yield Under Brassinosteroid Treatment. Shixi Yu, et al. Genes (Basel). 2025 Dec;16(12). PMC12733014, F8
Pathway figure: KEGG pathway analysis illustrating the molecular response of P
